Working model on the modulation of plant HMGR by PP2A
Modulation of plant HMG-CoA reductase by protein phosphatase 2A. Meritxell Antolín-Llovera, et al. Plant Signal Behav. 2011 Aug;6(8):1127-1131. PMC3260709, F1

Working model on the modulation of plant HMGR by PP2A. Plant HMGR is a transmembrane protein of the ER, having the N-terminal region and catalytic domain in the cytosol. HMGR is a regulatory enzyme of the cytokinin, brassinosteroid (BR) and prenyl moiety biosynthetic pathway and can thus play a role in the signaling of these molecules. HMGR also regulates the synthesis of MVA-derived phytoalexins. PP2A is an heterotrimeric enzyme that binds the N-terminal region of HMGR through its B″ regulatory subunit, which is a calcium-binding protein. Calcium can inhibit plant HMGR post-translationally. In response to salt stress, HMGR is submitted to post-translational negative control by PP2A through dephosphorylation and protein degradation mechanisms. Dephosphorylation of HMGR by PP2A does not occur at the conserved serine residue of the catalytic domain previously proposed to be phosphorylated by the SNF1-related kinase (SnRK1). In the response to salt stress, PP2A also mediates the increase of HMGR transcript levels. Control of HMGR by PP2A could be modulated by environmental or developmental calcium- and phytohormone-mediated signals. Some of these signals could derive from the isoprenoid biosynthetic pathway, thus allowing feedback regulation on HMGR.

Candidate Homo sapiens genes, from OCR of the figure and alias matching: INPP5E
